Regulon: Glycine regulon
Organism: Shewanella loihica PV-4
Source: RegPrecise 3
Regulator type: RNA regulatory element
Size: 1 genes in 1 operons
Method: comparative genomics reconstruction; positions are relative to the first gene's start codon
Biological process: Glycine metabolism
Effector: Glycine
Regulator family: RF00504
Regulog: Glycine - Shewanellaceae

Regulated operons:
Operon glyP
  Element: GATGAAGGTAGCAGG... at -480 (score 41.3); CCTCTGGAGAGACTG... at -355 (score 45.1)
  glyP (Shew_0496): Sodium/glycine symporter GlyP
